Current insights into the regulation of programmed cell death by TP53 mutation in cancer
Current insights into the regulation of programmed cell death by TP53 mutation in cancer. Yali Su, et al. Front Oncol. 2022;12:1023427. PMC9608511, F7

The apoptosis pathway and the role of p53 in apoptosis. p53 upregulates expression of BH3-only proteins (Bid, Bim, Bad, Bmf, Bik/Nbk, Blk, Noxa, Bbc3, and DP5) at the transcriptional level.

Text mining of the figure suggests these Homo sapiens genes: FAS, BAD, BID, BAX
